Candidate Mus musculus genes, from OCR of the figure and alias matching: 106821731, Tsc2, Mtor

Caption: Mechanism of Action of Phenformin. When phenformin passes freely through the cellular membrane, it acts in three different ways: 1) inhibition of the complex I of the mitochondrial respiratory chain, 2) activation of REDD1 protein, 3) inhibition of insulin receptor substrate (IRS) receptors. These actions lead to AMP-activated protein kinase with energy detection (AMPK) activation and mTOR pathway blocking by the activation of its inhibitor and the retro-alimentation loop block. This process leads to cell cycle arrest, invasion inhibition, and DNA damage. It also blocks proliferation, synthesis of proteins, and cell survival. ROS, reactive oxygen species; RTK, receptor tyrosine kinase; IGFRs, insulin-like growth factors; EGFRs, epidermal growth factor receptors; IRS, insulin receptor substrate.
Paper: Phenformin as an Anticancer Agent: Challenges and Prospects. Mª Eugenia García Rubiño, et al. Int J Mol Sci. 2019 Jul;20(13):3316. PMC6651400, F4
Pathway figure: Mechanism of Action of Phenformin
